allantoate deiminase
Rhea reaction RHEA:27485

Enzyme classification: EC 3.5.3.9, allantoate deiminase
Equation: allantoate + H2O + 2 H(+) = (S)-2-ureidoglycine + NH4(+) + CO2
Left side:
- allantoate: CHEBI:17536; formula C4H7N4O4, charge -1; SMILES NC(=O)NC(NC(N)=O)C(=O)[O-]
- H2O [water]: CHEBI:15377; formula H2O, charge 0; SMILES O
- 2 x H(+) [hydron]: CHEBI:15378; formula H, charge 1; SMILES [H+]
Right side:
- (S)-2-ureidoglycine [(S)-2-ureidoglycine zwitterion]: CHEBI:59947; formula C3H7N3O3, charge 0; SMILES NC(=O)N[C@H]([NH3+])C(=O)[O-]
- NH4(+) [ammonium]: CHEBI:28938; formula H4N, charge 1; SMILES [NH4+]
- CO2 [carbon dioxide]: CHEBI:16526; formula CO2, charge 0; SMILES O=C=O
Reaction SMILES (left to right): NC(=O)NC(NC(N)=O)C(=O)[O-].[H]O[H].[H+].[H+]>>NC(=O)N[C@H]([NH3+])C(=O)[O-].[H][N+]([H])([H])[H].O=C=O
Status: approved, chemically balanced.
Gene Ontology function: GO:0047652 allantoate deiminase activity
Cross-references: EcoCyc ALLANTOATE-DEIMINASE-RXN; MetaCyc ALLANTOATE-DEIMINASE-RXN; KEGG R02423

Enzymes curated in Swiss-Prot (6 proteins, 5 organisms):
- Arabidopsis thaliana (Mouse-ear cress): AAH, Allantoate deiminase (O49434; experimental; PMID:16496096, PMID:18065556)
- Escherichia coli (strain K12): allC, Allantoate amidohydrolase (P77425; experimental; PMID:20038185)
- Glycine max (Soybean) (Glycine hispida): AAH1, Allantoate deiminase 1 (C0M0V4; experimental; PMID:18065556, PMID:23940254); AAH2, Allantoate deiminase 2 (I1L153; experimental; PMID:23940254)
- Oryza sativa subsp. japonica (Rice): AAH, Probable allantoate deiminase (Q655X8; experimental; PMID:23940254)
- Bacillus subtilis (strain 168): pucF, Allantoate amidohydrolase (O32149; by similarity)

Literature: PMID:20038185, PMID:17362992, PMID:5328936
